Drug: Bermekimab (USAN)
KEGG drug D11253

Properties
  Formula: C6464H10024N1736O2000S44
  Exact mass: 145376.3750
  Mol weight: 145466.13
  Type: Peptide Monoclonal antibody
  Sequence: (Heavy chain) QVQLVESGGG VVQPGRSLRL SCTASGFTFS MFGVHWVRQA PGKGLEWVAA VSYDGSNKYY AESVKGRFTI SRDNSKNILF LQMDSLRLED TAVYYCARGR PKVVIPAPLA HWGQGTLVTF SSASTKGPSV FPLAPSSKST SGGTAALGCL VKDYFPEPVT VSWNSGALTS GVHTFPAVLQ SSGLYSLSSV VTVPSSSLGT QTYICNVNHK PSNTKVDKRV EPKSCDKTHT CPPCPAPELL GGPSVFLFPP KPKDTLMISR TPEVTCVVVD VSHEDPEVKF NWYVDGVEVH NAKTKPREEQ YNSTYRVVSV LTVLHQDWLN GKEYKCKVSN KALPAPIEKT ISKAKGQPRE PQVYTLPPSR EEMTKNQVSL TCLVKGFYPS DIAVEWESNG QPENNYKTTP PVLDSDGSFF LYSKLTVDKS RWQQGNVFSC SVMHEALHNH YTQKSLSLSP GK (Light chain) DIQMTQSPSS VSASVGDRVT ITCRASQGIS SWLAWYQQKP GKAPKLLIYE ASNLETGVPS RFSGSGSGSD FTLTISSLQP EDFATYYCQQ TSSFLLSFGG GTKVEHKRTV AAPSVFIFPP SDEQLKSGTA SVVCLLNNFY PREAKVQWKV DNALQSGNSQ ESVTEQDSKD STYSLSSTLT LSKADYEKHK VYACEVTHQG LSSPVTKSFN RGEC (Disulfide bridge: H22-H96, H149-H205, H225-L214, H231-H'231, H234-H'234, H266-H326, H372-H430, H'22-H'96, H'149-H'205, H'225-L'214, H'266-H'326, H'372-H'430, L23-L88, L134-L194, L'23-L'88, L'134-L'194)

Efficacy
  Anti-inflammatory

Targets
  IL1A

Pathways of the targets
  Cytokine-cytokine receptor interaction (hsa04060)

Classification
  Anatomical Therapeutic Chemical (ATC) classification > L ANTINEOPLASTIC AND IMMUNOMODULATING AGENTS > L01 ANTINEOPLASTIC AGENTS > L01F MONOCLONAL ANTIBODIES AND ANTIBODY DRUG CONJUGATES > L01FX Other monoclonal antibodies and antibody drug conjugates > L01FX11 Bermekimab
  Target-based classification of drugs > Signaling molecules and receptors > Cytokines > Interleukins > IL1A

Comment
  Treatment of inframmatory disease
  ATC code: L01FX11

Cross-references
  CAS: 1401965-15-8
  PubChem: 384585231
